Alpha-ribazole biosynthesis in Salmonella newport (strain SL254)

Class: Nucleoside biosynthesis

Sub-pathway: alpha-ribazole from 5,6-dimethylbenzimidazole
Step 1 of 2: Nicotinate-nucleotide--dimethylbenzimidazole phosphoribosyltransferase, gene cobT (SNSL254_A2192), UniProt B4SWC5, EC 2.4.2.21
  5,6-dimethylbenzimidazole + nicotinate beta-D-ribonucleotide = alpha-ribazole 5'-phosphate + nicotinate + H(+) [RHEA:11196]
  Function: Catalyzes the synthesis of alpha-ribazole-5'-phosphate from nicotinate mononucleotide (NAMN) and 5,6-dimethylbenzimidazole (DMB).
  Evidence for the pathway: by sequence model
